EC 1.14.13.196: L-ornithine N5-monooxygenase [NAD(P)H] (BRENDA)
Reaction: L-ornithine + NAD(P)H + H+ + O2 = N5-hydroxy-L-ornithine + NAD(P)+ + H2O
Class: Oxidoreductases > Acting on paired donors, with incorporation or reduction of molecular oxygen > With NADH or NADPH as one donor, and incorporation of one atom of oxygen into the other donor
Synonyms: abachelin monooxygenase, AfSidA, AMO, SidA, siderophore A
BRENDA pathways: ornithine metabolism
MetaCyc pathways: (3S)-diazinane-3-carboxylate biosynthesis; ferrichrome A biosynthesis; pyoverdine I biosynthesis

Protein:
- Amycolatopsis alba [Bufkin 2017]
- A0A7U3Q030; Epichloe festucae, Epichloe festucae Fl1 [Forester 2018]
- sidA (Q5SE95); Aspergillus fumigatus [Chocklett 2010, Franceschini 2012, Romero 2012a, Shirey 2013, Romero 2012b]

Reaction and mechanism:
- L-ornithine + NAD(P)H + H+ + O2 = N5-hydroxy-L-ornithine + NAD(P)+ + H2O (the enzyme forms a ternary complex with NADP and L-ornithine during catalysis. The enzyme likely proceeds by a sequential kinetic mechanism); Aspergillus fumigatus [Chocklett 2010]

Natural substrates and products:
- L-ornithine + NAD(P)H + H+ + O2 -> N5-hydroxy-L-ornithine + NAD(P)+ + H2O (the enzyme catalyzes the hydroxylation of L-ornithine in ferrichrome biosynthesis); Aspergillus fumigatus [Chocklett 2010]
- L-ornithine + NADH + H+ + O2 -> N5-hydroxy-L-ornithine + NAD+ + H2O; Amycolatopsis alba [Bufkin 2017]
- L-ornithine + NADH + H+ + O2 -> N5-hydroxy-L-ornithine + NAD+ + H2O (first step in the biosynthesis of hydroxamate-containing siderophores, essential for virulence); Aspergillus fumigatus [Romero 2012a]
- L-ornithine + NADH + H+ + O2 -> N5-hydroxy-L-ornithine + NAD+ + H2O (the enzyme catalyzes the generation of N5-hydroxyornithine in the biosynthesis of siderophores, a reaction essential for virulence); Aspergillus fumigatus [Franceschini 2012]
- L-ornithine + NADH + H+ + O2 -> N5-hydroxy-L-ornithine + NAD+ + H2O (the enzyme is essential for virulence in Aspergillus fumigatus); Aspergillus fumigatus [Shirey 2013]
- L-ornithine + NADPH + H+ + O2 -> N5-hydroxy-L-ornithine + NADP+ + H2O; Amycolatopsis alba [Bufkin 2017]
- L-ornithine + NADPH + H+ + O2 -> N5-hydroxy-L-ornithine + NADP+ + H2O (first step in the biosynthesis of hydroxamate-containing siderophores, essential for virulence); Aspergillus fumigatus [Romero 2012a]
- L-ornithine + NADPH + H+ + O2 -> N5-hydroxy-L-ornithine + NADP+ + H2O (the enzyme catalyzes the generation of N5-hydroxyornithine in the biosynthesis of siderophores, a reaction essential for virulence); Aspergillus fumigatus [Franceschini 2012]
- L-ornithine + NADPH + H+ + O2 -> N5-hydroxy-L-ornithine + NADP+ + H2O (the enzyme catalyzes the hydroxylation of ornithine in the biosynthesis of hydroxamate siderophores that are essential for virulence); Aspergillus fumigatus [Romero 2012b]
- L-ornithine + NADPH + H+ + O2 -> N5-hydroxy-L-ornithine + NADP+ + H2O (the enzyme is essential for virulence in Aspergillus fumigatus); Aspergillus fumigatus [Shirey 2013]

Substrates and products:
- holo (FAD-bound) and apo (FAD-free) forms of the enzyme hydroxylate ornithine. No activity with L-lysine. The enzyme displays very low selectivity for the reduced nicotinamide coenzyme; Amycolatopsis alba [Bufkin 2017]
- L-ornithine + NADH + H+ + O2 -> N5-hydroxy-L-ornithine + NAD+ + H2O (AfSidA is highly specific for its amino acid substrate, only hydroxylating L-ornithine. An 8-fold preference in the catalytic efficiency is determined for NADPH compared to NADH); Aspergillus fumigatus [Chocklett 2010]
- L-ornithine + NADH + H+ + O2 -> N5-hydroxy-L-ornithine + NAD+ + H2O (accepts reducing equivalents from either NADPH or NADH and displays similar kinetic parameters when using either coenzyme); Aspergillus fumigatus [Romero 2012a]
- L-ornithine + NADPH + H+ + O2 -> N5-hydroxy-L-ornithine + NADP+ + H2O (AfSidA is highly specific for its amino acid substrate, only hydroxylating L-ornithine. An 8-fold preference in the catalytic efficiency is determined for NADPH compared to NADH); Aspergillus fumigatus [Chocklett 2010]
- L-ornithine + NADPH + H+ + O2 -> N5-hydroxy-L-ornithine + NADP+ + H2O (NADPH reduces the flavin, and the resulting NADP+ is the last product to be released); Aspergillus fumigatus [Shirey 2013]
- L-ornithine + NADPH + H+ + O2 -> N5-hydroxy-L-ornithine + NADP+ + H2O (accepts reducing equivalents from either NADPH or NADH and displays similar kinetic parameters when using either coenzyme); Aspergillus fumigatus [Romero 2012a]
- L-ornithine + NADPH + H+ + O2 -> N5-hydroxy-L-ornithine + NADP+ + H2O (in the reductive half-reaction, the oxidized FAD bound to the enzyme, is reduced by NADPH. In the oxidative half-reaction, the reduced cofactor reacts with molecular oxygen to form a C4a-hydroperoxyflavin intermediate, which transfers an oxygen atom to ornithine); Aspergillus fumigatus [Romero 2012b]

Cofactors:
- FAD; Amycolatopsis alba [Bufkin 2017]
- FAD (FAD-containing enzyme. In the reductive half-reaction, the oxidized FAD bound to the enzyme, is reduced by NADPH. In the oxidative half-reaction, the reduced cofactor reacts with molecular oxygen to form a C4a-hydroperoxyflavin intermediate, which transfers an oxygen atom to ornithine); Aspergillus fumigatus [Romero 2012b]
- FAD (flavoprotein); Aspergillus fumigatus [Chocklett 2010]
- NADH (8-fold preference in the catalytic efficiency is determined for NADPH compared to NADH); Aspergillus fumigatus [Chocklett 2010]
- NADH (accepts reducing equivalents from either NADPH or NADH and displays similar kinetic parameters when using either coenzyme); Aspergillus fumigatus [Romero 2012a]
- NADH (the enzyme displays very low selectivity for the reduced nicotinamide coenzyme); Amycolatopsis alba [Bufkin 2017]
- NADPH; Aspergillus fumigatus [Shirey 2013]
- NADPH (8-fold preference in the catalytic efficiency is determined for NADPH compared to NADH); Aspergillus fumigatus [Chocklett 2010]
- NADPH (accepts reducing equivalents from either NADPH or NADH and displays similar kinetic parameters when using either coenzyme. NADP+, and not NAD+, protects the enzyme from proteolysis); Aspergillus fumigatus [Romero 2012a]
- NADPH (the enzyme displays very low selectivity for the reduced nicotinamide coenzyme); Amycolatopsis alba [Bufkin 2017]

Inhibitors (-):
- NADH (substrate inhibition); Aspergillus fumigatus [Chocklett 2010]
- NADP+ (competitive inhibitor with respect to NADPH); Aspergillus fumigatus [Chocklett 2010]
- NADPH (substrate inhibition); Aspergillus fumigatus [Chocklett 2010]

Ki:
- 1.9 mM for NADH (pH 7.5, 25°C); Aspergillus fumigatus [Chocklett 2010]
- 2.8 mM for NADPH (pH 7.5, 25°C); Aspergillus fumigatus [Chocklett 2010]

KM:
- steady-state kinetic analysis; Amycolatopsis alba [Bufkin 2017]
- 0.012 mM for NADPH (pH 7.5, temperature not specified in the publication); Aspergillus fumigatus [Romero 2012a]
- 0.014 mM for NADPH (pH 7.6, 25°C, mutant enzyme S257A); Aspergillus fumigatus [Shirey 2013]
- 0.017 mM for NADPH (pH 7.6, 25°C, wild-type enzyme); Aspergillus fumigatus [Shirey 2013]
- 0.03 mM for NADPH (pH 7.5, 25°C, oxygen consumption assay); Aspergillus fumigatus [Chocklett 2010]
- 0.1 mM for NADH (pH 7.5, temperature not specified in the publication); Aspergillus fumigatus [Romero 2012a]
- 0.107 mM for L-ornithine (recombinant FAD-reconstituted enzyme-enzyme, pH 7.5, temperature not specified in the publication); Amycolatopsis alba [Bufkin 2017]
- 0.21 mM for L-ornithine (pH 7.6, 25°C, mutant enzyme S257A, cofactor: NADPH); Aspergillus fumigatus [Shirey 2013]
- 0.21 mM for NADH (pH 7.5, 25°C, oxygen consumption assay); Aspergillus fumigatus [Chocklett 2010]
- 0.3 mM for L-ornithine (pH 7.6, 25°C, wild-type enzyme, cofactor: NADPH); Aspergillus fumigatus [Shirey 2013]
- 0.305 mM for L-ornithine (recombinant holo-enzyme, pH 7.5, temperature not specified in the publication); Amycolatopsis alba [Bufkin 2017]
- 0.5 mM for L-ornithine (pH 7.5, 25°C, cosubstrate: NADH, oxygen consumption assay); Aspergillus fumigatus [Chocklett 2010]
- 0.9 mM for NADPH (pH 7.5, 25°C, following the formation of hydroxylated ornithine); Aspergillus fumigatus [Chocklett 2010]
- 0.94 mM for NADH (pH 7.5, 25°C, following the formation of hydroxylated ornithine); Aspergillus fumigatus [Chocklett 2010]
- 1.7 mM for L-ornithine (pH 7.5, 25°C, cosubstrate: NADH, following the formation of hydroxylated ornithine); Aspergillus fumigatus [Chocklett 2010]
- 1.7 mM for L-ornithine (pH 7.5, 25°C, cosubstrate: NADPH, following the formation of hydroxylated ornithine); Aspergillus fumigatus [Chocklett 2010]
- 2 mM for L-ornithine (pH 7.5, 25°C, cosubstrate: NADPH, oxygen consumption assay); Aspergillus fumigatus [Chocklett 2010]

kcat:
- monitoring the reductive and oxidative half-reactions of a flavin-dependent monooxygenase using stopped-flow spectrophotometry; Aspergillus fumigatus [Romero 2012b]
- presteady-state kinetic parameters, cofactor: NADPH; Aspergillus fumigatus [Shirey 2013]
- 0.03 s-1 for L-ornithine (pH 7.6, 25°C, mutant enzyme S257A, cofactor: NADPH); Aspergillus fumigatus [Shirey 2013]
- 0.03 s-1 for L-ornithine (pH 7.6, 25°C, wild-type enzyme, cofactor: NADPH); Aspergillus fumigatus [Shirey 2013]
- 0.2 s-1 for L-ornithine (recombinant FAD-reconstituted enzyme-enzyme, pH 7.5, temperature not specified in the publication); Amycolatopsis alba [Bufkin 2017]
- 0.34 s-1 for L-ornithine (recombinant holo-enzyme, pH 7.5, temperature not specified in the publication); Amycolatopsis alba [Bufkin 2017]
- 0.48 s-1 for L-ornithine (pH 7.5, 25°C, cosubstrate: NADPH, following the formation of hydroxylated ornithine); Aspergillus fumigatus [Chocklett 2010]
- 0.5 s-1 for L-ornithine (pH 7.5, 25°C, cosubstrate: NADH, following the formation of hydroxylated ornithine); Aspergillus fumigatus [Chocklett 2010]
- 0.6 s-1 for NADPH (pH 7.5, temperature not specified in the publication); Aspergillus fumigatus [Romero 2012a]
- 0.6 s-1 for NADPH (pH 7.6, 25°C, wild-type enzyme); Aspergillus fumigatus [Shirey 2013]
- 0.63 s-1 for NADPH (pH 7.5, 25°C, oxygen consumption assay); Aspergillus fumigatus [Chocklett 2010]
- 0.68 s-1 for L-ornithine (pH 7.5, 25°C, cosubstrate: NADH, oxygen consumption assay); Aspergillus fumigatus [Chocklett 2010]
- 0.73 s-1 for NADH (pH 7.5, temperature not specified in the publication); Aspergillus fumigatus [Romero 2012a]
- 0.85 s-1 for NADPH (pH 7.6, 25°C, mutant enzyme S257A); Aspergillus fumigatus [Shirey 2013]
- 0.87 s-1 for L-ornithine (pH 7.5, 25°C, cosubstrate: NADPH, oxygen consumption assay); Aspergillus fumigatus [Chocklett 2010]
- 1.18 s-1 for NADH (pH 7.5, 25°C, following the formation of hydroxylated ornithine); Aspergillus fumigatus [Chocklett 2010]
- 1.25 s-1 for NADPH (pH 7.5, 25°C, following the formation of hydroxylated ornithine); Aspergillus fumigatus [Chocklett 2010]
- 1.36 s-1 for NADH (pH 7.5, 25°C, oxygen consumption assay); Aspergillus fumigatus [Chocklett 2010]

kcat/KM:
- 0.09 mM-1 s-1 for L-ornithine (pH 7.6, 25°C, mutant enzyme S257A, cofactor: NADPH); Aspergillus fumigatus [Shirey 2013]
- 0.14 mM-1 s-1 for L-ornithine (pH 7.6, 25°C, wild-type enzyme, cofactor: NADPH); Aspergillus fumigatus [Shirey 2013]
- 0.28 mM-1 s-1 for L-ornithine (pH 7.5, 25°C, cosubstrate: NADH, following the formation of hydroxylated ornithine); Aspergillus fumigatus [Chocklett 2010]
- 0.29 mM-1 s-1 for L-ornithine (pH 7.5, 25°C, cosubstrate: NADPH, following the formation of hydroxylated ornithine); Aspergillus fumigatus [Chocklett 2010]
- 0.43 mM-1 s-1 for L-ornithine (pH 7.5, 25°C, cosubstrate: NADH, oxygen consumption assay); Aspergillus fumigatus [Chocklett 2010]
- 1.12 mM-1 s-1 for L-ornithine (recombinant holo-enzyme, pH 7.5, temperature not specified in the publication); Amycolatopsis alba [Bufkin 2017]
- 1.3 mM-1 s-1 for NADH (pH 7.5, 25°C, following the formation of hydroxylated ornithine); Aspergillus fumigatus [Chocklett 2010]
- 1.3 mM-1 s-1 for NADPH (pH 7.5, 25°C, following the formation of hydroxylated ornithine); Aspergillus fumigatus [Chocklett 2010]
- 1.33 mM-1 s-1 for L-ornithine (pH 7.5, 25°C, cosubstrate: NADPH, oxygen consumption assay); Aspergillus fumigatus [Chocklett 2010]
- 1.7 mM-1 s-1 for L-ornithine (recombinant FAD-reconstituted enzyme-enzyme, pH 7.5, temperature not specified in the publication); Amycolatopsis alba [Bufkin 2017]
- 14 mM-1 s-1 for NADPH (pH 7.6, 25°C, wild-type enzyme); Aspergillus fumigatus [Shirey 2013]
- 21.05 mM-1 s-1 for NADPH (pH 7.5, 25°C, oxygen consumption assay); Aspergillus fumigatus [Chocklett 2010]
- 3.4 mM-1 s-1 for NADH (pH 7.5, 25°C, oxygen consumption assay); Aspergillus fumigatus [Chocklett 2010]
- 40 mM-1 s-1 for NADPH (pH 7.6, 25°C, mutant enzyme S257A); Aspergillus fumigatus [Shirey 2013]
- 50 mM-1 s-1 for NADPH (pH 7.5, temperature not specified in the publication); Aspergillus fumigatus [Romero 2012a]
- 7.3 mM-1 s-1 for NADH (pH 7.5, temperature not specified in the publication); Aspergillus fumigatus [Romero 2012a]

Function:
- evolution (AMO is a member of the N-hydroxylating monooxygenase (NMO) family of enzymes); Amycolatopsis alba [Bufkin 2017]
- metabolism (the enzyme is an N-hydroxylating monooxygenase (NMO) catalyzing the ornithine hydroxylation step in albachelin biosynthesis); Amycolatopsis alba [Bufkin 2017]
- physiological function (first step in the biosynthesis of hydroxamate-containing siderophores, essential for virulence); Aspergillus fumigatus [Romero 2012a]
- physiological function (mutations in sidA abolish both epichloenin A and ferricrocin production. Mutants form colonies that are viable but display an iron starvation phenotype); Epichloe festucae [Forester 2018]
- physiological function (the enzyme is essential for virulence in Aspergillus fumigatus); Aspergillus fumigatus [Shirey 2013]

Source tissue:
- Amycolatopsis alba cells grown under iron-limiting conditions; Amycolatopsis alba [Bufkin 2017]

Post-translational modification:
- glycoprotein sequence contains three possible N-linked glycosylation sites; Aureobasidium thailandense [Kitiyanant 2021]
- glycoprotein sequence contains three putative N-linked glycosylation sites; Aureobasidium thailandense [Kitiyanant 2021]

Variants:
- S257A (following oxygen consumption, the Km value of the S257A enzyme for NADPH was not significantly changed, whereas the kcat value increased. When the activity is determined by measuring the formation of N5-hydroxyornithine, the kcat value for the S257A enzyme is lower than that for the wild-type enzyme. The S257A mutation causes an increase in flexibility in two small loops, loop 253257, which is within interacting distance of NADP+ (including Ser257 and Gln256, which are able to form hydrogen bonds with NADP during MD simulations), and loop 453458, which resides 5 A from the FAD phosphate group. In contrast, loop 97105 (including Gln-102, which makes a hydrogen bond with FAD) presents reduced flexibility in the mutant enzyme); Aspergillus fumigatus [Shirey 2013]

Subunits:
- tetramer (4 * 55000, SDS-PAGE); Aspergillus fumigatus [Chocklett 2010]
- tetramer (4 * 57210, MALDI-TOF MS); Aspergillus fumigatus [Chocklett 2010]
- x * 55200, calculated from sequence; Aureobasidium thailandense [Kitiyanant 2021]

Molecular weight:
- 228000 Da (gel filtration); Aspergillus fumigatus [Chocklett 2010]
- 55000 Da (4 * 55000, SDS-PAGE); Aspergillus fumigatus [Chocklett 2010]
- 57210 Da (4 * 57210, MALDI-TOF MS); Aspergillus fumigatus [Chocklett 2010]

pH optimum:
- 7.5 (assay at); Aspergillus fumigatus, Amycolatopsis alba [Chocklett 2010, Shirey 2013, Bufkin 2017]

Temperature optimum:
- 25 °C (assay at); Aspergillus fumigatus [Chocklett 2010, Shirey 2013]

pI:
- Aureobasidium thailandense calculated from sequence 7.3 [Kitiyanant 2021]

Stability:
- NADP+, and not NAD+, protects the enzyme from proteolysis; Aspergillus fumigatus [Romero 2012a]
- the presence of NADP+ is essential for activity, as it is required for stabilization of the C4a-hydroperoxyflavin, which is the hydroxylating species; Aspergillus fumigatus [Shirey 2013]

Crystal structure:
- crystal structure of the enzyme bound to NADP+ and L-ornithine (1.9 A resolution), crystal structure of the enzyme bound to NADP+ and L-lysine (2.28 A resolution), crystal structure of the enzyme (reduced state) bound to NADPH (2.32 A resolution), crystal structure of the enzyme (reduced state) bound to NADP+ and L-arginine (2.9 A resolution), crystal structure of the enzyme (re-oxidized state) bound to NADP+ and L-ornithine (2.75 A resolution), crystal structure of the enzyme (re-oxidized state) bound to NADP+ and L-arginine (2.29 A resolution), crystal structure of the enzyme bound to L-ornithine (2.3 A resolution); Aspergillus fumigatus [Franceschini 2012]

Cloning:
- expressed as a fusion to MBP containing an 8His tag at the N-terminus in Escherichia coli BL21T1R cells; Aspergillus fumigatus [Chocklett 2010]
- expression in Escherichia coli; Aspergillus fumigatus [Shirey 2013]
- recombinant expression of N-terminally His8-MBP-tagged enzyme in Escherichia coli as soluble protein; Amycolatopsis alba [Bufkin 2017]

Purification:
- recombinant His-tagged enzyme from Escherichia coli by metal affinity chromatography, depending on the imidazole concentration used, the recombinant enzyme is isolated either in the apo (FAD-free) or holo (FAD-bound) form, cleavage of the tag by TEV protease; Amycolatopsis alba [Bufkin 2017]

Application:
- drug development (essential for virulence, validating this enzyme as a drug target); Aspergillus fumigatus [Romero 2012a]

Names used:
- abachelin monooxygenase; Amycolatopsis alba [Bufkin 2017]
- AfSidA (ambiguous); Aspergillus fumigatus [Chocklett 2010]
- AMO; Amycolatopsis alba [Bufkin 2017]
- SidA; Aspergillus fumigatus, Aureobasidium thailandense, Epichloe festucae [Franceschini 2012, Romero 2012a, Shirey 2013, Romero 2012b, Kitiyanant 2021, Forester 2018]
- siderophore A; Aspergillus fumigatus [Chocklett 2010, Shirey 2013, Romero 2012b]

Organism:
- Aureobasidium thailandense A0A6M9BS13 [Kitiyanant 2021]

References:
[Chocklett 2010] Chocklett, S.W.; Sobrado, P. Aspergillus fumigatus SidA is a highly specific ornithine hydroxylase with bound flavin cofactor (2010), Biochemistry, 49, 6777-6783.
[Franceschini 2012] Franceschini, S.; Fedkenheuer, M.; Vogelaar, N.J.; Robinson, H.H.; Sobrado, P.; Mattevi, A.. Structural insight into the mechanism of oxygen activation and substrate selectivity of flavin-dependent N-hydroxylating monooxygenases (2012), Biochemistry, 51, 7043-7045.
[Romero 2012a] Romero, E.; Fedkenheuer, M.; Chocklett, S,W.; Qi, J.; Oppenheimer, M.; Sobrado, P. Dual role of NADP(H) in the reaction of a flavin dependent N-hydroxylating monooxygenase (2012), Biochim. Biophys. Acta, 1824, 850-857.
[Shirey 2013] Shirey, C.; Badieyan, S.; Sobrado, P. Role of Ser-257 in the sliding mechanism of NADP(H) in the reaction catalyzed by the Aspergillus fumigatus flavin-dependent ornithine N5-monooxygenase SidA (2013), J. Biol. Chem., 288, 32440-32448.
[Romero 2012b] Romero, E.; Robinson, R.; Sobrado, P. Monitoring the reductive and oxidative half-reactions of a flavin-dependent monooxygenase using stopped-flow spectrophotometry (2012), J. Vis. Exp., 18, pii: 3803.
[Bufkin 2017] Bufkin, K.; Sobrado, P. Characterization of the ornithine hydroxylation step in albachelin biosynthesis (2017), Molecules, 22, E1652 .
[Kitiyanant 2021] Kitiyanant, V.; Kanchanabanca, C.; Punnapayak, H.; Satjarak, A.; Lotrakul, P.; Prasongsuk, S. The sida gene of aureobasidium thailandense and its phylogenetic relationship among those of Aureobasidium species (2021), Chiang Mai J. Sci., 48, 13-26 .
[Forester 2018] Forester, N.; Lane, G.; Steringa, M.; Lamont, I.; Johnson, L. Contrasting roles of fungal siderophores in maintaining iron homeostasis in Epichloe festucae (2018), Fungal Genet. Biol., 111, 60-72 .